Regulon: LexA regulon
Species: Staphylococcus epidermidis ATCC 12228
Database: RegPrecise 3
Biological process: SOS response
Effector: DNA damage
Regulator family: LexA
Regulator locus tag: SE1022
Regulog: LexA - Staphylococcaceae
Regulator type: Transcription factor
Regulation mode: repressor
Size: 16 genes in 10 operons
Method: comparative genomics reconstruction; positions are relative to the first gene's start codon

Regulated operons:
- SE1605. Site: AACAGAACAAATGTTCGTAT at -52 (score 5.6). Genes: SE1605: SPBc2 prophage-derived uncharacterized protein.
- uvrX. Sites: ATAAGAACAAATGTTCTTAT at -77 (score 5.7); AATAGAACACGTGTTCTTAT at -48 (score 4.7). Genes: uvrX (SE1046): Putative UV-damage repair protein.
- parE-parC. Site: TAACGAACGTACGTTTGTAG at -33 (score 5.2). Genes: parE (SE1036): DNA topoisomerase IV subunit B; parC (SE1037): DNA topoisomerase IV subunit A.
- lexA. Sites: cctaGAACATtTGTTtGTAT at -517 (score 4.9); tTACGAACAaATGTTtGTta at -459 (score 5.5). Genes: lexA (SE1022): SOS regulatory LexA protein.
- recA. Sites: ATAAGTACGTTTGTTCGTTT at -145 (score 5.1); ATACGAACAAATATTCGCAA at -102 (score 5.4). Genes: recA (SE0963): recombinase A.
- uvrB-uvrA. Site: AAGCGAACAAATGTTTGTAT at -130 (score 5.7). Genes: uvrB (SE0541): excinuclease ABC subunit B; uvrA (SE0542): exinuclease ABC subunit A.
- sbcD-sbcC. Site: AAACGAACAAACGTTCTTAT at -33 (score 5.7). Genes: sbcD (SE1028): exonuclease SbcD; sbcC (SE1029): exonuclease SbcC.
- SA1975-SA1974-SA1973. Site: GTACGAAAGTATGTTCGCAT at -66 (score 5.1). Genes: SA1975 (SE1762): predicted membrane-bound hydrolase; SA1974 (SE1761): UDP-N-acetylglucosamine pyrophosphorylase; SA1973 (SE1760): hemolysin III.
- SA1749. Site: AACAGAACGTATGTTCTGTT at -127 (score 5.1). Genes: SA1749 (SE1627): hypothetical protein.
- SA0684-SA0683. Site: AAGCGAACATTTGTTCGTTT at -116 (score 5.9). Genes: SA0684 (SE0511): putative permease; SA0683 (SE0510): 7-cyano-7-deazaguanine reductase.
